Reaction: IMP (MNXM1101868) + H(+) (MNXM1) = 3',5'-cyclic IMP (MNXM9932) + H2O (WATER)
Mass and charge balanced.
Compounds:
- IMP (MNXM1101868; chebi:58053), C10H11N4O8P, charge -2, SMILES O=C1NC=NC2=C1N=CN2[C@@H]1O[C@H](COP(=O)([O-])[O-])[C@@H](O)[C@H]1O
- H(+) (MNXM1; mnx:PROTON), H, charge 1, SMILES [H+]
- 3',5'-cyclic IMP (MNXM9932; chebi:134197), C10H10N4O7P, charge -1, SMILES O=C1NC=NC2=C1N=CN2[C@@H]1O[C@@H]2COP(=O)([O-])O[C@H]2[C@H]1O
- H2O (WATER; mnx:WATER), H2O, charge 0, SMILES [H]O[H]

The same reaction in each source database:
- ModelSEED: H2O + 3',5'-Cyclic IMP = H+ + IMP

Names: 3',5'-cyclic-nucleotide phosphodiesterase 2; PDE2_3

Source identifiers: ModelSEED rxn09560
MetaNetX MNXR136083
